6-methyl-2-(phenylethynyl)pyridine
Rattus norvegicus, Comparative Toxicogenomics Database, MeSH C121465

6-methyl-2-(phenylethynyl)pyridine results in decreased expression of protein:
- Bdnf, Grm1 (PMID 21232601)

6-methyl-2-(phenylethynyl)pyridine binds to protein:
- Grm5 (PMID 16890937)

Interactions in context:
- 6-methyl-2-(phenylethynyl)pyridine inhibits the reaction [Pilocarpine results in decreased expression of ACHE protein] (PMID 18242586)
- 6-methyl-2-(phenylethynyl)pyridine inhibits the reaction [Cocaine results in increased phosphorylation of BCL2 protein] (PMID 19879923)
- BDNF protein inhibits the reaction [6-methyl-2-(phenylethynyl)pyridine results in decreased expression of GRM1 protein] (PMID 21232601)
- 6-methyl-2-(phenylethynyl)pyridine inhibits the reaction [Pilocarpine results in increased expression of CAT protein] (PMID 18242586)
- 6-methyl-2-(phenylethynyl)pyridine inhibits the reaction [Dextroamphetamine results in increased phosphorylation of CREB1 protein] (PMID 12377393)
- 6-methyl-2-(phenylethynyl)pyridine inhibits the reaction [N-(4-chloro-2-((1,3-dioxo-1,3-dihydro-2H-isoindol-2-yl)methyl)phenyl)-2-hydroxybenzamide promotes the reaction [3,5-dihydroxyphenylglycine results in increased phosphorylation of CREB1 protein]] (PMID 16600209)
- 6-methyl-2-(phenylethynyl)pyridine inhibits the reaction [Cocaine results in increased expression of EIF2AK3 protein] (PMID 17303341)
- 6-methyl-2-(phenylethynyl)pyridine inhibits the reaction [Dextroamphetamine results in increased phosphorylation of ELK1 protein] (PMID 12377393)
- 6-methyl-2-(phenylethynyl)pyridine inhibits the reaction [Cocaine results in increased expression of ERN1 protein] (PMID 17303341)
- 6-methyl-2-(phenylethynyl)pyridine inhibits the reaction [Potassium Chloride affects the localization of FMR1 protein] (PMID 15028757)
- 6-methyl-2-(phenylethynyl)pyridine inhibits the reaction [Amphetamine results in increased expression of FOS mRNA] (PMID 15010207)
- 6-methyl-2-(phenylethynyl)pyridine inhibits the reaction [Dextroamphetamine results in increased expression of FOS protein] (PMID 12377393)
- 6-methyl-2-(phenylethynyl)pyridine inhibits the reaction [[Levodopa co-treated with Oxidopamine] results in increased expression of FOSB protein] (PMID 17933546)
- 6-methyl-2-(phenylethynyl)pyridine inhibits the reaction [Levodopa results in increased expression of FOSB protein] (PMID 17933546, 19636538)
- 6-methyl-2-(phenylethynyl)pyridine inhibits the reaction [Levodopa promotes the reaction [Oxidopamine results in increased expression of GAD1 mRNA]] (PMID 19660528)
- 6-methyl-2-(phenylethynyl)pyridine affects the reaction [[GOPC protein affects the susceptibility to Oxidopamine] which affects the expression of TH protein] (PMID 33571554)
- 6-methyl-2-(phenylethynyl)pyridine affects the reaction [Cocaine affects the phosphorylation of GRIA1 protein] (PMID 17680995)
- 6-methyl-2-(phenylethynyl)pyridine affects the reaction [Cocaine affects the phosphorylation of GRIN1 protein] (PMID 17680995)
- 6-methyl-2-(phenylethynyl)pyridine inhibits the reaction [N-(4-chloro-2-((1,3-dioxo-1,3-dihydro-2H-isoindol-2-yl)methyl)phenyl)-2-hydroxybenzamide promotes the reaction [3,5-dihydroxyphenylglycine results in increased phosphorylation of GRIN1 protein]] (PMID 16600209)
- 6-methyl-2-(phenylethynyl)pyridine binds to and results in decreased activity of GRM5 protein (PMID 15010207, 19463707)
- [6-methyl-2-(phenylethynyl)pyridine binds to and results in decreased activity of GRM5 protein] inhibits the reaction [Methamphetamine results in decreased abundance of Dopamine] (PMID 12907309)
- [6-methyl-2-(phenylethynyl)pyridine binds to and results in decreased activity of GRM5 protein] inhibits the reaction [Methamphetamine results in increased secretion of Dopamine] (PMID 12907309)
- [6-methyl-2-(phenylethynyl)pyridine binds to and results in decreased activity of GRM5 protein] inhibits the reaction [Veratridine results in increased secretion of Dopamine] (PMID 12907309)
- [6-methyl-2-(phenylethynyl)pyridine binds to and results in decreased activity of GRM5 protein] which results in decreased secretion of Dopamine (PMID 12907309)
- [6-methyl-2-(phenylethynyl)pyridine binds to and results in decreased activity of GRM5 protein] which results in decreased susceptibility to Pilocarpine (PMID 15009663)
- 6-methyl-2-(phenylethynyl)pyridine inhibits the reaction [3,5-dihydroxyphenylglycine results in increased activity of GRM5 protein] (PMID 17179862)
- 6-methyl-2-(phenylethynyl)pyridine inhibits the reaction [beta-N-methylamino-L-alanine inhibits the reaction [PPP2CA protein binds to GRM5 protein]] (PMID 24395787)
- 6-methyl-2-(phenylethynyl)pyridine inhibits the reaction [Cocaine results in increased expression of HSPA5 protein] (PMID 17303341)
- 6-methyl-2-(phenylethynyl)pyridine inhibits the reaction [Dextroamphetamine results in increased phosphorylation of MAPK1 protein] (PMID 12377393)
- 6-methyl-2-(phenylethynyl)pyridine inhibits the reaction [N-(4-chloro-2-((1,3-dioxo-1,3-dihydro-2H-isoindol-2-yl)methyl)phenyl)-2-hydroxybenzamide promotes the reaction [3,5-dihydroxyphenylglycine results in increased phosphorylation of MAPK1 protein]] (PMID 16600209)
- 6-methyl-2-(phenylethynyl)pyridine inhibits the reaction [Dextroamphetamine results in increased phosphorylation of MAPK3 protein] (PMID 12377393)
- 6-methyl-2-(phenylethynyl)pyridine inhibits the reaction [N-(4-chloro-2-((1,3-dioxo-1,3-dihydro-2H-isoindol-2-yl)methyl)phenyl)-2-hydroxybenzamide promotes the reaction [3,5-dihydroxyphenylglycine results in increased phosphorylation of MAPK3 protein]] (PMID 16600209)
- 6-methyl-2-(phenylethynyl)pyridine inhibits the reaction [beta-N-methylamino-L-alanine results in increased phosphorylation of MAPT protein] (PMID 24395787)
- 6-methyl-2-(phenylethynyl)pyridine inhibits the reaction [[Oxidopamine co-treated with Levodopa] results in increased expression of PDYN mRNA] (PMID 19660528)
- 6-methyl-2-(phenylethynyl)pyridine inhibits the reaction [Haloperidol results in increased expression of PENK mRNA] (PMID 12373537)
- 6-methyl-2-(phenylethynyl)pyridine affects the reaction [Cocaine affects the phosphorylation of PPP1R1B protein] (PMID 17680995)

Effects on cell and tissue processes:
- [Cytarabine results in decreased cell population proliferation] inhibits the reaction [6-methyl-2-(phenylethynyl)pyridine inhibits the reaction [alpha-Amino-3-hydroxy-5-methyl-4-isoxazolepropionic Acid results in increased positive regulation of neuron death]], in Spinal Cord, Astrocytes, Motor Neurons, Cells, Cultured (PMID 21232601)
- 6-methyl-2-(phenylethynyl)pyridine affects the reaction [[GOPC protein affects the susceptibility to Oxidopamine] which affects exploration behavior] (PMID 33571554)
- 6-methyl-2-(phenylethynyl)pyridine inhibits the reaction [2-(4-(2-carboxyethyl)phenethylamino)-5'-N-ethylcarboxamidoadenosine promotes the reaction [2-chloro-5-hydroxyphenylglycine inhibits the reaction [Quinpirole results in decreased gamma-aminobutyric acid biosynthetic process]]], in Basal Ganglia (PMID 27127992)
- 6-methyl-2-(phenylethynyl)pyridine inhibits the reaction [2-(4-(2-carboxyethyl)phenethylamino)-5'-N-ethylcarboxamidoadenosine promotes the reaction [2-chloro-5-hydroxyphenylglycine inhibits the reaction [Quinpirole results in decreased glutamate biosynthetic process]]], in Basal Ganglia (PMID 27127992)
- 6-methyl-2-(phenylethynyl)pyridine affects the reaction [[GOPC protein affects the susceptibility to Oxidopamine] which affects locomotion] (PMID 33571554)
- 6-methyl-2-(phenylethynyl)pyridine inhibits the reaction [beta-N-methylamino-L-alanine results in decreased phosphoprotein phosphatase activity], in Brain (PMID 24395787)
- 6-methyl-2-(phenylethynyl)pyridine inhibits the reaction [alpha-Amino-3-hydroxy-5-methyl-4-isoxazolepropionic Acid results in increased positive regulation of AMPA receptor activity], in Spinal Cord, Motor Neurons, Cells, Cultured (PMID 21232601)
- 6-methyl-2-(phenylethynyl)pyridine inhibits the reaction [[alpha-Amino-3-hydroxy-5-methyl-4-isoxazolepropionic Acid results in increased positive regulation of AMPA receptor activity] which results in increased uptake of Cobalt], in Spinal Cord, Motor Neurons, Cells, Cultured (PMID 21232601)
- 6-methyl-2-(phenylethynyl)pyridine inhibits the reaction [alpha-Amino-3-hydroxy-5-methyl-4-isoxazolepropionic Acid results in increased positive regulation of neuron death], in Spinal Cord, Motor Neurons, Cells, Cultured (PMID 21232601)
- BDNF protein inhibits the reaction [6-methyl-2-(phenylethynyl)pyridine inhibits the reaction [alpha-Amino-3-hydroxy-5-methyl-4-isoxazolepropionic Acid results in increased positive regulation of neuron death]], in Spinal Cord, Motor Neurons, Cells, Cultured (PMID 21232601)
